MBD3/NuRD nucleosome remodeling and deacetylase complex
Organism: Homo sapiens
Complex Portal accession: CPX-922
Also called: Mi-2/NuRD complex; nucleosome remodeling and deacetylase complex; Mi-2 complex

Corepressor complex that couples histone deacetylase and ATP-dependent chromatin remodeling activities. It regulates the higher-order structure of chromatin, making chromatin more compact by removing acetyl groups from nucleosomes, and has important roles in the regulation of gene expression, DNA damage repair and cell differentiation. The core of the complex is composed of six groups of proteins, each one with several paralogues (HDAC1/2, MTA1/2/3, RBBP4/7, GATAD2A/B, MBD3, and CHD3/4). Combinatorial assembly of these isoforms contributes to the targeting and function of the complex. It is currently not known whether GATAD2A/GATAD2B, RBBP4/RBBP7, and MTA1/MTA2/MTA3 form heterodimers/trimers or mutually exclusive homodimers/trimers. The CHD3/4 ATPase, utilizes energy derived from hydrolysis of ATP for DNA sliding and repositioning of nucleosomes. The second catalytic subunit, HDAC1/2 (histone deacetylase), deacetylates acetylated lysine residues of histone and non-histone proteins. This dual enzymatic activity is proposed to be important for the efficient formation of heterochromatin with densely packed hypoacetylated nucleosomes and the rapid termination of gene transcription. In addition to the well-described core subunits, a large number of proteins have been reported to interact with the NuRD complex, like DOC1 (O14519), KPNA2 (P52292), ZMYND8(Q9ULU4), ZNF512B/532/592/687(Q96KM6, Q9HCE3, Q92610, Q8N1G0), SALL4 (Q9UJQ4), PRMT5 (O14744), MEP50 (Q9BQA1). They also contribute to dictate the different biological functions of the NuRD complex.

Properties: RBBP4 and RBBP7 interactions with the NuRD complex are salt-stable but detergent-sensitive and they partially dissociate from the NuRD complex in a subunit exchange assay, suggesting that they have a dynamic role in the complex. The HDAC1:MTA1 dimer recruits four molecules of RBBP4/7 to the NuRD complex.

Gene Ontology: damaged DNA binding (GO:0003684); DNA damage sensor activity (GO:0140612); NuRD complex (GO:0016581); regulation of stem cell differentiation (GO:2000736); core promoter sequence-specific DNA binding (GO:0001046); DNA binding (GO:0003677); histone deacetylase activity (GO:0004407); positive regulation of transcription, DNA-templated (GO:0045893); regulation of cell fate specification (GO:0042659); ATP binding (GO:0005524); histone binding (GO:0042393); DNA-dependent ATPase activity (GO:0008094); chromatin remodeling (GO:0006338); DNA helicase activity (GO:0003678); negative regulation of transcription, DNA-templated (GO:0045892); ATPase-dependent chromatin remodeler activity (GO:0140658)

Components:
MTA2 (Metastasis-associated protein MTA2, UniProt O94776)
MBD3 (Methyl-CpG-binding domain protein 3, UniProt O95983)
RBBP4 (Histone-binding protein RBBP4, UniProt Q09028)
CHD3 (ATP-dependent chromatin remodeler CHD3, UniProt Q12873)
MTA1 (Metastasis-associated protein MTA1, UniProt Q13330), 2 copies
HDAC1 (Histone deacetylase 1, UniProt Q13547), 2 copies
CHD4 (ATP-dependent chromatin remodeler CHD4, UniProt Q14839)
RBBP7 (Histone-binding protein RBBP7, UniProt Q16576)
GATAD2A (Transcriptional repressor p66-alpha, UniProt Q86YP4)
GATAD2B (Transcriptional repressor p66-beta, UniProt Q8WXI9)
HDAC2 (Histone deacetylase 2, UniProt Q92769)
MTA3 (Metastasis-associated protein MTA3, UniProt Q9BTC8)

EC: 3.6.4.12, 3.5.1.98
Reactome: R-HSA-4657018, R-HSA-6805654
PDB structures: 4pc0, 5fxy, 4pbz, 4pby, 4bkx
Evidence: biological system reconstruction evidence based on inference from background scientific knowledge used in manual assertion (ECO:0005547)
References: PMID 27098840, PMID 25123934, PMID 23340908, PMID 21734722, PMID 16428440, PMID 24920672